Thiamine diphosphate biosynthesis in Bartonella tribocorum (strain DSM 28219 / CCUG 45778 / CIP 105476 / IBS 506)

Class: Cofactor biosynthesis

Member: Phosphomethylpyrimidine synthase, gene thiC (BT_0766), UniProt A9IRH7, EC 4.1.99.17
  5-amino-1-(5-phospho-beta-D-ribosyl)imidazole + S-adenosyl-L-methionine = 4-amino-2-methyl-5-(phosphooxymethyl)pyrimidine + CO + 5'-deoxyadenosine + formate + L-methionine + 3 H(+) [RHEA:24840]
  Cofactors: [4Fe-4S] cluster
  Function: Catalyzes the synthesis of the hydroxymethylpyrimidine phosphate (HMP-P) moiety of thiamine from aminoimidazole ribotide (AIR) in a radical S-adenosyl-L-methionine (SAM)-dependent reaction.
  Evidence for the pathway: by sequence model
Member: Thiazole synthase, gene thiG (BT_0763), UniProt A9IRH0, EC 2.8.1.10
  [ThiS sulfur-carrier protein]-C-terminal-Gly-aminoethanethioate + 2-iminoacetate + 1-deoxy-D-xylulose 5-phosphate = [ThiS sulfur-carrier protein]-C-terminal Gly-Gly + 2-[(2R,5Z)-2-carboxy-4-methylthiazol-5(2H)-ylidene]ethyl phosphate + 2 H2O + H(+) [RHEA:26297]
  Location: Cytoplasm
  Evidence for the pathway: by sequence model
